# Zur regulon

Organism: Hahella chejuensis KCTC 2396
Source: RegPrecise 3
Regulator type: Transcription factor
Regulation mode: repressor
Size: 16 genes in 7 operons
Method: comparative genomics reconstruction; positions are relative to the first gene's start codon

Regulated operons:
- zur2-hisI2-pyrC2-folE2-dksA2. Sites: AAAAAGATATGATATAACGTATC at -211 (score 5.7); GATATGATATAACGTATCTTTAT at -206 (score 5.2). Genes: zur2 (HCH_01703): Zinc uptake regulation protein ZUR; hisI2 (HCH_10001): Phosphoribosyl-AMP cyclohydrolase (EC 3.5.4.19); pyrC2 (HCH_01704): Dihydroorotase (EC 3.5.2.3); folE2 (HCH_01706): GTP cyclohydrolase I (EC 3.5.4.16) type 2; dksA2 (HCH_01707): C4-type zinc finger protein, DksA/TraR family.
- HCH_02943-omr-znuA2-znuB2. Site: AAAAAGATATGATGCAACATATC at -66 (score 4.9). Genes: HCH_02943: hypothetical protein; omr (HCH_02944): Zinc-regulated TonB-dependent outer membrane receptor; znuA2 (HCH_02945): Zinc ABC transporter, periplasmic-binding protein ZnuA; znuB2 (HCH_02946): Zinc ABC transporter, inner membrane permease protein ZnuB.
- znuA. Site: ATAATGTTATGTTATAACCTTTC at -64 (score 6.3). Genes: znuA (HCH_02413): Zinc ABC transporter, periplasmic-binding protein ZnuA.
- yciC. Site: GTTTTGTTATGTTATAACATTTT at -59 (score 6.2). Genes: yciC (HCH_02800): Putative metal chaperone, GTPase of COG0523 family.
- znuA. Site: GATATGTTACATCATAACATTTT at -84 (score 6.3). Genes: znuA (HCH_02942): Zinc ABC transporter, periplasmic-binding protein ZnuA.
- zur-znuC-znuB. Site: CAATTGTTATAACATTACACTTC at -80 (score 5.3). Genes: zur (HCH_00537): Zinc uptake regulation protein ZUR; znuC (HCH_00536): Zinc ABC transporter, ATP-binding protein ZnuC; znuB (HCH_00535): Zinc ABC transporter, inner membrane permease protein ZnuB.
- zbp. Site: GTTTCGTTATGTTATAACATAAA at -70 (score 5.7). Genes: zbp (HCH_00656): Predicted zinc-binding protein.

Biological process: Zinc homeostasis
Effector: Zinc ion, (Zn2+)
Regulator family: FUR
Regulator locus tag: HCH_01703, HCH_02947, HCH_00537
Regulog: Zur - Oceanospirillales/Alteromonadales
